RHEA:20748: deacetoxycephalosporin-C synthase

Enzyme classification: EC 1.14.20.1, deacetoxycephalosporin-C synthase
Equation: penicillin N + 2-oxoglutarate + O2 = deacetoxycephalosporin C + succinate + CO2 + H2O
Left side:
- penicillin N [penicillin N(1−)]: CHEBI:58408; formula C14H20N3O6S, charge -1; SMILES CC1(C)S[C@@H]2[C@H](NC(=O)CCC[C@@H]([NH3+])C(=O)[O-])C(=O)N2[C@H]1C(=O)[O-]
- 2-oxoglutarate [2-oxoglutarate(2−)]: CHEBI:16810; formula C5H4O5, charge -2; SMILES O=C([O-])CCC(=O)C(=O)[O-]
- O2 [dioxygen]: CHEBI:15379; formula O2, charge 0; SMILES O=O
Right side:
- deacetoxycephalosporin C [deacetoxycephalosporin C(1−)]: CHEBI:58415; formula C14H18N3O6S, charge -1; SMILES CC1=C(C(=O)[O-])N2C(=O)[C@@H](NC(=O)CCC[C@@H]([NH3+])C(=O)[O-])[C@H]2SC1
- succinate [succinate(2−)]: CHEBI:30031; formula C4H4O4, charge -2; SMILES O=C([O-])CCC(=O)[O-]
- CO2 [carbon dioxide]: CHEBI:16526; formula CO2, charge 0; SMILES O=C=O
- H2O [water]: CHEBI:15377; formula H2O, charge 0; SMILES O
Reaction SMILES (left to right): [H][C@]12SC(C)(C)[C@H](C(=O)[O-])N1C(=O)[C@H]2NC(=O)CCC[C@@H]([NH3+])C(=O)[O-].O=C([O-])CCC(=O)C(=O)[O-].O=O>>[H][C@]12SCC(C)=C(C(=O)[O-])N1C(=O)[C@H]2NC(=O)CCC[C@@H]([NH3+])C(=O)[O-].O=C([O-])CCC(=O)[O-].O=C=O.[H]O[H]
Status: approved, chemically balanced.
Gene Ontology function: GO:0050599 deacetoxycephalosporin-C synthase activity
Cross-references: MetaCyc 1.14.20.1-RXN; M-CSA M0137; KEGG R05301

Enzymes curated in Swiss-Prot (3 proteins, 3 organisms):
- Amycolatopsis lactamdurans (Nocardia lactamdurans): cefE, Deacetoxycephalosporin C synthase (Q03047)
- Hapsidospora chrysogena (Acremonium chrysogenum): CEFEF, Cephalosporin biosynthesis expandase/hydroxylase (P11935)
- Streptomyces clavuligerus: cefE, Deacetoxycephalosporin C synthase (P18548)

Literature: PMID:11352583, PMID:2656705, PMID:1354366
